Text mining of the figure suggests these Homo sapiens genes: SAT2, CDK2, MAPK10, MAP2K4, MAPK1, MAPK12, MAPK3, MAPK9, MAPK13, MAPK14, MAPK8, MAPK11

Caption: Regulatory properties of system A in CHO-K1 cells. Proposed signal transduction pathways for the adaptive and osmotic responses of system A (dashed lines). The amino acid–dependent up-regulation of system A activity relies on two independent pathways, ERK1/2 and JNK. Both are necessary for the adaptive response to occur. According to previous data (), hypertonicity triggered an increase in system A activity that was consistent with the synthesis of a putative system A–activating protein. This pathway is independent of the amino acid–deprivation signal and requires p38 and CDK2–cyclin complexes for full response, although their precise way of action is still unknown.
Paper: The Osmoregulatory and the Amino Acid-regulated Responses of System A Are Mediated by Different Signal Transduction Pathways. Marta López-Fontanals, et al. J Gen Physiol. 2003 Jul;122(1):5-16. PMC2234477, F8
Pathway figure: F igure  8
